Compound: Catechin 7-O-beta-D-xyloside
KEGG compound C09617

Properties:
* Formula: C20H22O10
* Exact mass: 422.1213
* Mol weight: 422.38

Classification:
* Lipids > PK  Polyketides > PK12 Flavonoids > PK1202 Flavans, Flavanols and Leucoanthocyanidins
* Phytochemical compounds > Flavonoids > Flavonoids > Flavan 3-ols
* Glycosides > O-glycosides > Flavonoid glycosides > Flavans

Cross-references:
* CAS: 65597-47-9
* PubChem: 11808
* ChEBI: 28117
* LIPIDMAPS: LMPK12020046
* KNApSAcK: C00008851
* J-GLOBAL: J589.604E
